MNXR107387: stearoyl-CoA:malonyl-CoA C-acyltransferase (decarboxylating, oxoacyl- and enoyl-reducing)

Reaction: eicosanoyl-CoA (MNXM1103962) + CO2 (MNXM13) + 2 NADP(+) (MNXM5) + CoA (MNXM727276) + H2O (WATER) = octadecanoyl-CoA (MNXM1104352) + malonyl-CoA (MNXM1106093) + 3 H(+) (MNXM1) + 2 NADPH (MNXM738702)
Mass and charge balanced.
Compounds:
- eicosanoyl-CoA (MNXM1103962; chebi:57380), C41H70N7O17P3S, charge -4, SMILES CCCCCCCCCCCCCCCCCCCC(=O)SCCNC(=O)CCNC(=O)[C@H](O)C(C)(C)COP(=O)([O-])OP(=O)([O-])OC[C@H]1O[C@@H](N2C=NC3=C2N=CN=C3N)[C@H](O)[C@@H]1OP(=O)([O-])[O-]
- CO2 (MNXM13; chebi:16526), CO2, charge 0, SMILES O=C=O
- NADP(+) (MNXM5; chebi:58349), C21H25N7O17P3, charge -3, SMILES NC(=O)C1=CC=C[N+]([C@@H]2O[C@H](COP(=O)([O-])OP(=O)([O-])OC[C@H]3O[C@@H](N4C=NC5=C4N=CN=C5N)[C@H](OP(=O)([O-])[O-])[C@@H]3O)[C@@H](O)[C@H]2O)=C1
- CoA (MNXM727276; chebi:57287), C21H32N7O16P3S, charge -4, SMILES CC(C)(COP(=O)([O-])OP(=O)([O-])OC[C@H]1O[C@@H](N2C=NC3=C2N=CN=C3N)[C@H](O)[C@@H]1OP(=O)([O-])[O-])[C@@H](O)C(=O)NCCC(=O)NCCS
- H2O (WATER; mnx:WATER), H2O, charge 0, SMILES [H]O[H]
- octadecanoyl-CoA (MNXM1104352; chebi:57394), C39H66N7O17P3S, charge -4, SMILES CCCCCCCCCCCCCCCCCC(=O)SCCNC(=O)CCNC(=O)[C@H](O)C(C)(C)COP(=O)([O-])OP(=O)([O-])OC[C@H]1O[C@@H](N2C=NC3=C2N=CN=C3N)[C@H](O)[C@@H]1OP(=O)([O-])[O-]
- malonyl-CoA (MNXM1106093; chebi:57384), C24H33N7O19P3S, charge -5, SMILES CC(C)(COP(=O)([O-])OP(=O)([O-])OC[C@H]1O[C@@H](N2C=NC3=C2N=CN=C3N)[C@H](O)[C@@H]1OP(=O)([O-])[O-])[C@@H](O)C(=O)NCCC(=O)NCCSC(=O)CC(=O)[O-]
- H(+) (MNXM1; mnx:PROTON), H, charge 1, SMILES [H+]
- NADPH (MNXM738702; chebi:57783), C21H26N7O17P3, charge -4, SMILES NC(=O)C1=CN([C@@H]2O[C@H](COP(=O)([O-])OP(=O)([O-])OC[C@H]3O[C@@H](N4C=NC5=C4N=CN=C5N)[C@H](OP(=O)([O-])[O-])[C@@H]3O)[C@@H](O)[C@H]2O)C=CC1
EC numbers: 2.3.1.119 (Transferred entry: 1.1.1.330, 1.3.1.93, 2.3.1.199 and 4.2.1.134)

The same reaction in each source database:
- KEGG R02224 (stearoyl-CoA:malonyl-CoA C-acyltransferase (decarboxylating, oxoacyl- and enoyl-reducing)): Stearoyl-CoA + Malonyl-CoA + 2 NADPH + 2 H+ <=> Eicosanoyl-CoA + CO2 + 2 NADP+ + CoA + H2O
- ModelSEED rxn06136 (Stearoyl-CoA:malonyl-CoA C-acyltransferase (decarboxylating, oxoacyl- and enoyl-reducing); C18-CoA elongase; R02224; acyl-CoA elongase; fatty acid elongase-(NADP); icosanoyl-CoA synthase; stearoyl-CoA elongase; stearoyl-CoA:malonyl-CoA C-acyltransferase (decarboxylating, oxoacyl- and enoyl-reducing)): 2 NADPH + 3 H+ + Malonyl-CoA + strcoa = H2O + 2 NADP + CoA + CO2 + Icosanoyl-CoA
- ModelSEED rxn33501 (fatty acid elongase-(NADP); C18-CoA elongase; Stearoyl-CoA:malonyl-CoA C-acyltransferase (decarboxylating, oxoacyl- and enoyl-reducing); acyl-CoA elongase; icosanoyl-CoA synthase; rxn403_r; stearoyl-CoA elongase; stearoyl-CoA:malonyl-CoA C-acyltransferase (decarboxylating, oxoacyl- and enoyl-reducing)): 2 NADPH + 3 H+ + Malonyl-CoA + strcoa = H2O + 2 NADP + CoA + CO2 + Icosanoyl-CoA
